aqp10a (ZFIN:ZDB-GENE-040718-40)
Organism: Danio rerio
Type: Gene Ontology causal activity model

Annotated activities:
- aqp10a has arsenite transmembrane transporter activity [PMID 19939263]
- aqp10a has glycerol transmembrane transporter activity [PMID 20149227]
- aqp10a has urea transmembrane transporter activity [PMID 20149227]
- aqp10a has water transmembrane transporter activity [PMID 19939263]